A microbial biodegradation pathway
Phthalic acid diesters, also called phthalates, are used industrially in the production of a variety of household and consumer goods including plastic polymers, lubricating oils, and carriers for perfumes in cosmetics. Because of their widespread use, phthalates have become one of the most abundant industrial pollutants in the environment. Several phthalates are classified as toxic chemicals in the EPA's Toxics Release Inventory Program.
Phthalic acid (phthalate) is used industrially as a plasticizer. Terephthalate is used in the synthesis of polyethylene terephthalate (abbreviated PET or PETE), a plastic polymer with many commercial uses including the production of plastic beverage bottles.
Phthalates in the environment show a moderate resistance to bacterial degradation, but are easily degraded in the laboratory. Pseudomonas cepacia, Mycobacterium vanbaalenii PYR-1, and Arthrobacter keyseri 12B all convert phthalate to a cis-dihydrodiol. Ps. cepacia produces the 4,5-dihydrodiol (Ballou & Batie, 1988), and M. vanbaalenii PYR-1 (Kim et al., 2007) and A. keyseri 12B (Eaton, 2001) produce the 2,3-dihydrodiol. These are transformed into the respective dihydroxy compounds, both of which can be decarboxylated to 3,4-dihydroxybenzoate (protocatechuate). Comanonas testosteroni strains can convert terephthalate (Wang et al., 1995) and 4-hydroxyphthalate (Nakazawa & Hayashi, 1978) to protocatechuate. A Micrococcus sp. strain can decarboxylate 3,4-dihydroxyphthalate to 2,3-dihydroxybenzoate (Eaton & Ribbons, 1982). The biodegradation of dimethylisophthalate ester, a model phthalate ester, is found elsewhere.
Organisms known to start this pathway: Arthrobacter keyseri 12B; Burkholderia cepacia; Comamonas testosteroni NH1000; Comamonas testosteroni YZW-D; Mycobacterium vanbaalenii PYR-1; Pseudomonas cepacia.

Reactions in order from the starting compound:
1. terephthalate 1,2-dioxygenase (EC 1.14.12.15): Terephthalate + NADH + H+ + O2 => Terephthalate-1,2-cis-dihydrodiol + NAD+; rule bt0368: 1-carboxy-2-unsubstituted Aromatic to 1-Carboxy-1,2-dihydroxy-2-hydroaromatic; reference: Wang YZ, Zhou Y, Zylstra GJ. Environ Health Perspect (1995) 103 Suppl 5: 9-12.
2. terephthalate decarboxylase (EC 4.1.1.-): Terephthalate + H2O => Benzoate + HCO3-; rule bt0051: 2- or 3- substituted Carboxylate to RH + CO2; reference: Kleerebezem R, Hulshoff Pol LW, Lettinga G. Appl Environ Microbiol (1999) 65(3): 1161-7.
3. 4,5-dihydroxyphthalate decarboxylase (EC 4.1.1.55): 4-Hydroxyphthalate + H+ => 3-Hydroxybenzoate + CO2; rule bt0349: Aromatic dicarboxylate to Aromatic carboxylate + CO2; reference: Nakazawa T, Hayashi E. Appl Environ Microbiol (1978) 36(2): 264-9.
4. dibutyl phthalate hydrolase (EC 3.1.1.-): Dibutyl phthalate + H2O => Monobutyl phthalate + tert-Butyl alcohol + H+; reference: Hara H, Stewart GR, Mohn WW. Appl Environ Microbiol (2010) 76(5): 1516-23.
5. terphthalate dihydrodiol dehydrogenase (EC 1.3.1.53): Terephthalate-1,2-cis-dihydrodiol + NAD+ => 3,4-Dihydroxybenzoate + NADH + CO2; rule bt0056: 1-Carboxy-1,2-dihydroxy-2-hydrobenzenoid to Catechol derivative; reference: Wang YZ, Zhou Y, Zylstra GJ. Environ Health Perspect (1995) 103 Suppl 5: 9-12.
6. m-hydroxybenzoate 4-hydroxylase (EC 1.14.13.23): 3-Hydroxybenzoate + NADPH + H+ + O2 => 3,4-Dihydroxybenzoate + NADP+ + H2O; rule bt0014: 1-Hydroxy-2-unsubstituted aromatic to 1,2-Dihydroxyaromatic; reference: Nakazawa T, Hayashi E. Appl Environ Microbiol (1978) 36(2): 264-9.
7. monobutyl phthalate hydrolase (EC 3.1.1.-): Monobutyl phthalate + H2O => tert-Butyl alcohol + Phthalate + H+; reference: Hara H, Stewart GR, Mohn WW. Appl Environ Microbiol (2010) 76(5): 1516-23.
8. phthalate 4,5-dioxygenase (EC 1.14.12.7): Phthalate + NADH + H+ + O2 => Phthalate-4,5-cis-dihydrodiol + NAD+; rule bt0367: vic-unsubstituted Aromatic to vic-Dihydrodihydroxyaromatic; reference: Ballou D, Batie C. Prog Clin Biol Res (1988) 274: 211-26.
9. phthalate 3,4-dioxygenase (EC 1.14.12.-): Phthalate + O2 + NADH + H+ => Phthalate 3,4-cis-dihydrodiol + NAD+; rule bt0367: vic-unsubstituted Aromatic to vic-Dihydrodihydroxyaromatic; reference: Eaton RW. J Bacteriol (2001) 183(12): 3689-703.
10. phthalate 4,5-cis-dihydrodiol dehydrogenase (EC 1.3.1.64): Phthalate-4,5-cis-dihydrodiol + NAD+ => 4,5-Dihydroxyphthalate + NADH + H+; rule bt0255: vic-Dihydrodihydroxyaromatic to vic-Dihydroxyaromatic; reference: Batie CJ, LaHaie E, Ballou DP. J Biol Chem (1987) 262(4): 1510-8.
11. phthalate 3,4-cis-dihydrodiol dehydrogenase (EC 1.3.1.-): Phthalate 3,4-cis-dihydrodiol + NAD+ => 3,4-Dihydroxyphthalate + NADH + H+; rule bt0255: vic-Dihydrodihydroxyaromatic to vic-Dihydroxyaromatic; reference: Eaton RW. J Bacteriol (2001) 183(12): 3689-703.
12. 4,5-dihydroxyphthalate decarboxylase (EC 4.1.1.55): 4,5-Dihydroxyphthalate + H+ => 3,4-Dihydroxybenzoate + CO2; rule bt0349: Aromatic dicarboxylate to Aromatic carboxylate + CO2; reference: Nakazawa T, Hayashi E. J Bacteriol (1977) 131(1): 42-8.
13. 3,4-dihydroxyphthalate decarboxylase (EC 4.1.1.-): 3,4-Dihydroxyphthalate + H+ => 2,3-Dihydroxybenzoate + CO2; rule bt0349: Aromatic dicarboxylate to Aromatic carboxylate + CO2; reference: Eaton RW, Ribbons DW. Arch Microbiol (1982) 132(2): 185-8.
14. 3,4-dihydroxyphthalate 2-decarboxylase (EC 4.1.1.-): 3,4-Dihydroxyphthalate + H+ => 3,4-Dihydroxybenzoate + CO2; rule bt0349: Aromatic dicarboxylate to Aromatic carboxylate + CO2; reference: Eaton RW. J Bacteriol (2001) 183(12): 3689-703.
Shares reactions with the pathways: Benzoate (anaerobic); m-Cresol.

Text map:
                                                     from the
                                               Phenanthrene Pathway -----> Phthalate             Phthalate
                                                 Fluorene Pathway         Pseudomonas           Arthrobacter
                                                Anthracene Pathway          cepacia             keyseri 12B
                                            Fungal Anthracene Pathway          |      Mycobacterium vanbaalenii PYR-1
                                                                               |                     |
                                                                phthalate 4,5- |                     | phthalate 3,4-
                                                                   dioxygenase |                     | dioxygenase
                                                                               |                     |
                                                                               v                     v
 Benzoate <-------- Terephthalate           4-Hydroxyphthalate          Phthalate 4,5-        Phthalate 3,4-
(anaerobic)        C. testosteroni               Comamonas              cis-dihydrodiol       cis-dihydrodiol
  Pathway               YZW-D               testosteroni NH1000         C. testosteroni              |
                          |                          |                         |                     |
                          |                          |                         |                     |
            terephthalate |           4,5-dihydroxy- |          phthalate 4,5- |                     | phthalate 3,4-
          1,2-dioxygenase |                phthalate |         cis-dihydrodiol |                     | cis-dihydrodiol
                          |            decarboxylase |           dehydrogenase |                     | dehydrogenase
                          |                          |                         |                     |
                          |                          |                         |                     |
                          v                          v                         v                     v       Micrococcus sp. 3
                  Terephthalate 1,2-         3-Hydroxybenzoate           4,5-Dihydroxy-        3,4-Dihydroxy- ---------------+
                   cis-dihydrodiol                   |                     phthalate             phthalate                   |
                          |                          |                         |                     |                       | 3,4-dihydroxy-
       terephthalate 1,2- |        3-hydroxybenzoate |          4,5-dihydroxy- |                     | 3,4-dihydroxy-        | phthalate
          cis-dihydrodiol |            4-hydroxylase |               phthalate |                     | phthalate             | decarboxylase
            dehydrogenase |                          |           decarboxylase |                     | 2-decarboxylase       |
                          |                          |                         |                     |                       v
                          |                          |                         +----------+----------+             2,3-Dihydroxybenzoate
                          |                          |                                    |                                  |
                          +-----------------------+  |  +---------------------------------+                                  |
                                                  |  |  |                                                                    |
                                                  v  v  v                                                                    v
                                           3,4-Dihydroxybenzoate                                                          to the
                                             (Protocatechuate)                                                        2-Aminobenzoate
                                                     |                                                                    Pathway
                                                     |
                                                     v
                                                  to the
                                                 Vanillin
                                                  Pathway

Pathway: Phthalate Family (EAWAG-BBD).